Schematic cartoon of the mechanism of miR-103a as a tumor suppressor by modulating the OTUB1/Hippo signaling pathway in CSCs in NSCLC
MicroRNA-103a Curtails the Stemness of Non-Small Cell Lung Cancer Cells by Binding OTUB1 via the Hippo Signaling Pathway. Zhenzhen Hu, et al. Technol Cancer Res Treat. 2020;19:1533033820971643. PMC7672774, F7

The schematic cartoon of the mechanism of miR-103a as a tumor suppressor by modulating the OTUB1/Hippo signaling pathway in CSCs in NSCLC. After YAP phosphorylation, Hippo signaling pathway is blunted to promote proliferation, migration, invasion and sphere formation of CSCs and to inhibit their apoptosis in NSCLC. Overexpression of miR-103a inhibits the expression of OTUB1 and induces the Hippo signaling pathway, thereby inhibiting the stemness of CSCs in NSCLC.

Possible Homo sapiens genes, matched automatically to the figure's text: YY1AP1, OTUB1
